Casini2022 - genome scale metabolic model (iMTD22IC) of Methanothermobacter thermautotrophicus Delta H (BioModels MODEL2211290001): Amino Acids (Homoserine, Threonine)
Organism: Methanothermobacter thermautotrophicus str. Delta H
2 reactions and 2 genes.

- L-Aspartate 4-semialdehyde + Intracellular proton, H+_c + NADH → L-Homoserine + NAD+ in the cytosol. Hom: Homoserine dehydrogenase NADH irreversible (EC 1.1.1.3), encoded by ISG35_01925 or ISG35_05870. KEGG R01773.
- L-Aspartate 4-semialdehyde + Intracellular proton, H+_c + NADPH → L-Homoserine + NADP+, coenzyme II in the cytosol. Hom: Homoserine dehydrogenase NADPH irreversible (EC 1.1.1.3), encoded by ISG35_01925 or ISG35_05870. KEGG R01775.

Genes: ISG35_01925, ISG35_05870